Potassium Chloride
Macaca fuscata, Comparative Toxicogenomics Database, MeSH D011189

Effects on cell and tissue processes:
- Diltiazem inhibits the reaction [Potassium Chloride results in increased vasoconstriction], in Coronary Vessels (PMID 2842532)
- Potassium Chloride results in increased vasoconstriction, in Coronary Vessels (PMID 2842532)
